Ortholog: solute carrier family 35, member E1
KEGG ortholog K15283
Symbol: SLC35E1

Functional classification
  KEGG Orthology (KO) > Brite Hierarchies > Protein families: signaling and cellular processes > Transporters
  Transporters > Solute carrier family (SLC) > SLC35: Nucleoside-sugar transporter

Genes in model organisms
  Homo sapiens (human): SLC35E1
  Mus musculus (house mouse): Slc35e1
  Drosophila melanogaster (fruit fly): CG14621
  Saccharomyces cerevisiae (budding yeast): YJL193W, SLY41
  Arabidopsis thaliana (thale cress): GPT2, PPT2, AT4G03950, AT5G17630, CUE1, APE2, GPT1
  Rattus norvegicus (rat): Slc35e1
  Danio rerio (zebrafish): slc35e1
  Schizosaccharomyces pombe (fission yeast): pet2
  Oryza sativa japonica (Japanese rice): 107276568, 107276572, TPT, OsPPT3, 4337941, 4338191, 4343418, 4344834, OsPPT2, OsJ_28749

Cross-references
  TC: 2.A.7.9

References
  Ishida N and Kawakita M. Molecular physiology and pathology of the nucleotide sugar transporter family (SLC35). Pflugers Arch 447:768-75 (2004) doi:10.1007/s00424-003-1093-0
